Pathway figure: Crosstalk between COX-2 and EGF signaling pathway in CRC
Paper: The Crosstalk of PTGS2 and EGF Signaling Pathways in Colorectal Cancer. Dingzhi Wang, et al. Cancers (Basel). 2011 Dec;3(4):3894-3908. PMC3763401, F1
Automatic matches of the figure's words to Homo sapiens gene names (unchecked): EGF, EGFR, GRB2, MT-CO1, MKKS, CCR7, PGD, PGF
Automatic matches of the figure's words to Mus musculus gene names (unchecked): Egf, Egfr, Grb2, ras, Mkks, Ccr7, Pgd, Pgf

Caption: The crosstalk between COX-2 and EGF signaling pathway in CRC.
